Organism: Escherichia coli
EC: 2.1.1.180
Specific function: Specifically methylates the N(1) position of adenine 1408 in 16S rRNA. Confers resistance to various aminoglycosides, including kanamycin, neomycin, apramycin, ribostamycin and gentamicin. Methylates only fully assembled 30S subunits.
Domains: Methyltransf_4 (PF02390)

## Associated metabolites
Apramycin; ribostamycin

## Gene Ontology
Biological process: response to antibiotic
Molecular function: tRNA (guanine-N7-)-methyltransferase activity

## References
PMID 20667473, PMID 20639535, PMID 17875999, PMID 21062819

Protein: 16S rRNA (adenine(1408)-N(1))-methyltransferase (gene NPMA, UniProt A8C927, HMDBP12623); also called 16S rRNA m1A1408 methyltransferase